Time-course transcriptome analyses of spleen in rainbow trout (Oncorhynchus mykiss) post-Flavobacterium psychrophilum infection
Time-course transcriptome analyses of spleen in rainbow trout (Oncorhynchus mykiss) post-Flavobacterium psychrophilum infection. Furong Deng, et al. Front Immunol. 2022;13:965099. PMC9396386, F6

Predicted integrated Toll-like receptor signaling pathway in rainbow trout spleen. The pathway was constructed based on the pathway in Danio rerio (zebrafish) using PathVisio v3. Blue and red indicate a decrease and increase in any of component of the pathways, respectively, which contains D3 and D7 time points postinfection.

Candidate Homo sapiens genes, from OCR of the figure and alias matching: LBP, LY96, CD14, GRAP, 100187907, MYC, TRA, MYD88, PDC, NFKB1, CHUK, NFKBIA, IL12B, CXCL10, CXCL11
